Caption: Fusing Frizzled (Fzd) and LRP6 Fabs via SpyCatcher-SpyTag interaction forms a heterodimer that binds to the canonical Wnt pathway receptors Fzd and LRP6.
Paper: One-pot Synthesis of Heterodimeric Agonists that Activate the Canonical Wnt Signaling Pathway. Abhirup Mukherjee, et al. Chem Commun (Camb). ;56(25):3685-3688. PMC7179975, F1
Pathway figure: A heterodimer agonist binding to the membrane proteins Frizzled and LRP6
